A glycan

Properties
  Mass: 324.3 (Cer)
  Composition: (Gal)2 (Cer)1

The glycan described above: nGa2-Cer
KEGG glycan G02105
Also called: Neogalabiaosylceramide; (Gal)2 (Cer)1

Cross-references
  CCSD
  GlyTouCan: G08539FO
  JCGGDB: JCGG-STR027572
  LipidBank: GSG2032

References
  Sugita M et al. Structural elucidation of two novel amphoteric glycosphingolipids from the earthworm, Pheretima hilgendorfi. Biochim Biophys Acta 1259:220-6 (1995) PMID:8541328
